Model of VAMP3- and VAMP7-dependent surface transport
Transport of the Major Myelin Proteolipid Protein Is Directed by VAMP3 and VAMP7. Anke Feldmann, et al. J Neurosci. 2011 Apr 13;31(15):5659-5672. PMC6622839, F9

Model of VAMP3- and VAMP7-dependent surface transport. VAMP3 and VAMP7 control two distinct transport pathways of PLP. VAMP3 acts as R-SNARE mediating fusion of PLP-containing vesicles traveling from RE to the plasma membrane (1). Stx4 and SNAP23 may serve as cognate target Q-SNARES for membrane fusion in this pathway. On endocytosis, PLP travels to LE/Lys (2). VAMP7 mediates fusion in exocytic trafficking of PLP from LE/Lys implicated in myelin formation (3). Stx3 and SNAP23 are putative target SNAREs of the VAMP7-dependent pathway. The mode of PLP trafficking is influenced by cAMP signaling. Elevated cAMP results in depletion of LE/Lys pools because of inhibition of endocytosis. Under these conditions, the VAMP3-dependent pathway is prevailing.

Candidate Homo sapiens genes, from OCR of the figure and alias matching: VAMP7, SYN3, SNAP23, VAMP3
